Regulon: PflR regulon
Species: Streptococcus suis 05ZYH33
Database: RegPrecise 3
Biological process: Formate metabolism
Regulator family: DeoR
Regulator locus tag: SSU05_0706
Regulog: PflR - Streptococcaceae
Regulator type: Transcription factor
Regulation mode: repressor
Size: 4 genes in 2 operons
Method: comparative genomics reconstruction; positions are relative to the first gene's start codon

Regulated operons:
Operon pflA
  Site: TCGTAATTGTAAAACTTTCTT at -61 (score 5)
  pflA (SSU05_0705): Pyruvate formate-lyase activating enzyme (EC 1.97.1.4)
Operon pflR-SPy2053-SPy2053
  Site: AAGAAAGTTTTACAATTACGA at -91 (score 4.9)
  pflR (SSU05_0706): Pyruvate-formate lyase operon transcriptional regulator, DeoR family
  SPy2053 (SSU05_0707): Predicted transcriptional regulator, DeoR family
  SPy2053 (SSU05_0708): Predicted transcriptional regulator, DeoR family
